juzentaihoto
Mus musculus, Comparative Toxicogenomics Database, MeSH C063587

Interactions in context:
- juzentaihoto promotes the reaction [Lipopolysaccharides results in increased secretion of IL12B protein] (PMID 15778123)
- juzentaihoto inhibits the reaction [Lipopolysaccharides results in increased phosphorylation of MAPK1 protein] (PMID 15778123)
- juzentaihoto promotes the reaction [Lipopolysaccharides results in increased phosphorylation of MAPK14 protein] (PMID 15778123)
- juzentaihoto inhibits the reaction [Lipopolysaccharides results in increased phosphorylation of MAPK3 protein] (PMID 15778123)
- juzentaihoto inhibits the reaction [Lipopolysaccharides results in increased phosphorylation of MAPK8 protein] (PMID 15778123)
- juzentaihoto promotes the reaction [Lipopolysaccharides results in increased phosphorylation of RELA protein] (PMID 15778123)
